Organism: Gloeobacter violaceus (strain ATCC 29082 / PCC 7421)

Sub-pathway: dimethylallyl diphosphate from (2E)-4-hydroxy-3-methylbutenyl diphosphate
Step 1 of 1: 4-hydroxy-3-methylbut-2-enyl diphosphate reductase, gene ispH (glr3299), UniProt Q7NG74, EC 1.17.7.4
  isopentenyl diphosphate + 2 oxidized [2Fe-2S]-[ferredoxin] + H2O = (2E)-4-hydroxy-3-methylbut-2-enyl diphosphate + 2 reduced [2Fe-2S]-[ferredoxin] + 2 H(+) [RHEA:24488]
  dimethylallyl diphosphate + 2 oxidized [2Fe-2S]-[ferredoxin] + H2O = (2E)-4-hydroxy-3-methylbut-2-enyl diphosphate + 2 reduced [2Fe-2S]-[ferredoxin] + 2 H(+) [RHEA:24825]
  Cofactors: [4Fe-4S] cluster
  Function: Catalyzes the conversion of 1-hydroxy-2-methyl-2-(E)-butenyl 4-diphosphate (HMBPP) into a mixture of isopentenyl diphosphate (IPP) and dimethylallyl diphosphate (DMAPP). Acts in the terminal step of the DOXP/MEP pathway for isoprenoid precursor biosynthesis.
  Evidence for the pathway: by sequence model

Pathway: dimethylallyl diphosphate biosynthesis (isoprenoid biosynthesis) in Gloeobacter violaceus (strain ATCC 29082 / PCC 7421).
